Antigen processing and presentation (APP) pathway (#hsa04612)
A systematic analysis of a mi-RNA inter-pathway regulatory motif. Stefano Di Carlo, et al. J Clin Bioinforma. 2013;3:20-20. PMC3875894, F4

Antigen processing and presentation (APP) pathway (#hsa04612). Antigen processing and presentation (APP) pathway (#hsa04612) including the identified PPLs. The pathway host-gene (NFY-C) expresses a protective intragenic miRNA (miR-30e6) which (2) acts against the expression of the STAT1 transcription factor. (3) STAT1 is responsible for RUNX and UGT8 transcription, that (4) leads to the expression of miR-802 and miR-577 which, if expressed, (5) would target IFN-?, CANX, CALR, CTSB, RFX, HLA-DM, NFY-C.

Text mining of the figure suggests these Homo sapiens genes: IFNG, TAPBP, CANX, B2M, CTSB, CD4, MIR802
